# MARK2
Organism: Homo sapiens
Identifier: Q7KZI7
Protein name: Serine/threonine-protein kinase MARK2

Regulation collected from pathway and interaction resources:
1. STK11 (Serine/threonine-protein kinase STK11) activates MARK2 [BEL-Large-Corpus, HPRD, Kinexus, PhosphoNetworks, PhosphoPoint, PhosphoSite, REACH, SIGNOR, SignaLink3, Wang, dbPTM, iPTMnet, phosphoELM; PMID 14976552, 17192257, 17573348, 22238344, 28711359, 32841502, 18424437, 23331499, 19369195]
2. MARK2 (Serine/threonine-protein kinase MARK2) acts on MARK2 [BioGRID, HINT, Lit-BM-17, iPTMnet; PMID 16472737, 19966800, 27491711, 27816515, 38147543, 20360068]
3. GSK3B (Glycogen synthase kinase-3 beta) activates (majority of sources) or inhibits MARK2 [HPRD, PhosphoSite, REACH, RLIMS-P, SIGNOR, SignaLink3, Sparser, iPTMnet; PMID 16257959, 28236972, 32471307, 18424437, 23331499]
4. TAOK1 (Serine/threonine-protein kinase TAO1) activates MARK2 [SIGNOR, dbPTM, iPTMnet; PMID 18424437, 14976552, 17192257, 19369195]
5. PRKCD (Protein kinase C delta type) acts on MARK2 [PhosphoSite; PMID 15324659, 19011111, 33705388]
6. CAMK1 (Calcium/calmodulin-dependent protein kinase type 1) acts on MARK2 [Lit-BM-17, REACH, Sparser, iPTMnet; PMID 17442826, 32471307]
7. PRKCZ (Protein kinase C zeta type) inhibits MARK2 [HPRD, Kinexus, PhosphoSite, SIGNOR, iPTMnet, phosphoELM; PMID 15324659, 15084291]
8. PRKD1 (Serine/threonine-protein kinase D1) acts on MARK2 [PhosphoSite, REACH, RLIMS-P, Sparser, iPTMnet; PMID 19011111, 26848698]
9. DAPK1 (Death-associated protein kinase 1) activates MARK2 [SPIKE; PMID 21311567]
10. PPP2CB (Serine/threonine-protein phosphatase 2A catalytic subunit beta isoform) acts on MARK2 [Kinexus; PMID 15324659]
11. PRKACA (cAMP-dependent protein kinase catalytic subunit alpha) inhibits MARK2 [PhosphoSite, SIGNOR; PMID 25512381]
12. PRKCA (Protein kinase C alpha type) acts on MARK2 [HPRD, PhosphoNetworks, PhosphoSite, phosphoELM; PMID 15324659]
13. Signalling regulators without a cited paper, each activates MARK2: FLOT2, PROCR [Wang]
14. Signalling regulators without a cited paper, each acts on MARK2: PRKCI [HPRD, PhosphoSite, iPTMnet, phosphoELM]; PRKD2 [PhosphoSite, iPTMnet]
15. hsa-miR-190a-5p targets the mRNA of MARK2 [miRTarBase; PMID 24009311]
16. Phosphorylation at Thr175 by STK11 [KEA; PMID 14976552]
17. Phosphorylation at Thr208 by STK11 [BEL-Large-Corpus, HPRD, KEA, PhosphoNetworks, PhosphoSite, REACH, SIGNOR, dbPTM, phosphoELM; PMID 14976552, 17192257, 32841502, 18424437, 19369195]; TAOK1 [SIGNOR, dbPTM; PMID 18424437, 14976552, 17192257, 19369195]
18. Phosphorylation at Ser212 by GSK3B [HPRD, PhosphoSite, REACH, RLIMS-P, SIGNOR, Sparser; PMID 16257959, 28236972, 32471307, 18424437]
19. Phosphorylation at Ser400 by PRKD1 [PhosphoSite, REACH, RLIMS-P, Sparser; PMID 19011111, 26848698]; MARK2 [PhosphoSite]; PRKD2 [PhosphoSite]
20. Phosphorylation at Ser409 by PRKACA [PhosphoSite, SIGNOR; PMID 25512381]
21. Phosphorylation at Thr508 by PRKCA [KEA; PMID 15324659]
22. Phosphorylation at Thr562 by PRKCA [KEA; PMID 15324659]
23. Phosphorylation at Thr563 by PRKCA [KEA; PMID 15324659]
24. Phosphorylation at Thr596 by PRKCZ [HPRD, KEA, PhosphoSite, SIGNOR, phosphoELM; PMID 15324659, 15084291]; PRKCA [HPRD, KEA, PhosphoSite, phosphoELM; PMID 15324659]; PPP2CB [KEA; PMID 15324659]; PRKCD [PhosphoSite]; PRKCI [HPRD, PhosphoSite, phosphoELM]
25. Binding partners, no direction known: YWHAE [HINT, SPIKE; PMID 32707033, 35271311, 36931259, 17145710]; YWHAG [HINT, IntAct, SPIKE; PMID 16959763, 32707033, 33961781, 35271311, 36931259, 17353931]; YWHAH [HINT, IntAct; PMID 14676191, 16959763, 19553522, 19615732, 32707033, 33961781, 35271311, 36931259]; YWHAQ [BioGRID, HINT, Lit-BM-17, SPIKE; PMID 19553522, 15161933, 19011111, 32707033, 33961781, 35271311, 36931259, 17353931]

Intercellular roles and location: intracellular, plasma membrane, receptor, transmembrane
NetPath pathways: Tumor necrosis factor (TNF) alpha; Wnt
SignaLink pathways: Receptor tyrosine kinase